# Fur regulon

Organism: Staphylococcus capitis SK14
Source: RegPrecise 3
Regulator type: Transcription factor
Regulation mode: repressor
Size: 32 genes in 15 operons
Method: comparative genomics reconstruction; positions are relative to the first gene's start codon

Regulated operons:
- efeO-efeB-efeU. Site: ATTGATAATGATTATCAAT at -93 (score 6.8). Genes: efeO (STACA0001_1108): Ferrous iron transport periplasmic protein EfeO; efeB (STACA0001_1109): Ferrous iron transport peroxidase EfeB; efeU (STACA0001_1110): Ferrous iron transport permease EfeU.
- citB. Site: ATTGATAACCATTCTCAAT at -198 (score 6.1). Genes: citB (STACA0001_1597): aconitate hydratase.
- arlR-arlS. Sites: ATTGATAATCATTTACAAC at -289 (score 5.3); ATTGAGAATCATTGTCAAT at -256 (score 5.8). Genes: arlR (STACA0001_1664): response regulator ArlR; arlS (STACA0001_1663): signal transduction histidine kinase ArlS.
- iucB. Site: ATTGATAATAATTATCATT at -82 (score 6.6). Genes: iucB (STACA0001_1296): putative aerobactin biosynthesis protein, IucA/IucC family.
- STACA0001_2139. Site: ATTGATAAATAATATCAAT at -46 (score 5.7). Genes: STACA0001_2139: iron-regulated surface determinant protein A (Staphylococcaltransferrin-binding protein A) (Fur-regulated protein A).
- isdC-isdA-isdE-isdF-STACA0001_2145-srtB-isdG. Site: GTTGATAACTATTTTCATT at -86 (score 5.4). Genes: isdC (STACA0001_2141): iron-regulated surface determinant protein C (Staphylococcaliron-regulated protein D); isdA (STACA0001_2142): iron Transport-associated domain family; isdE (STACA0001_2143): periplasmic binding protein; isdF (STACA0001_2144): iron/heme permease; STACA0001_2145: iron(III) dicitrate transport ATP-binding protein FecE; srtB (STACA0001_2146): sortase, SrtB family; isdG (STACA0001_2147): heme-degrading monooxygenase IsdG (Iron-regulatedsurface determinant isdG) (Iron-responsive surface determinant isdG)(Heme oxygenase).
- ftnA. Site: AATGAGAATGGTTATCTCT at -111 (score 5.2). Genes: ftnA (STACA0001_1946): ferritin.
- fhuD2. Site: ATTGATAATCGTTATCACT at -31 (score 6.3). Genes: fhuD2 (STACA0001_1209): ferric hydroxamate binding protein of ABC transporter.
- fhuA-fhuB-fhuG. Site: TATGATAATGATTATCAAT at -109 (score 6.4). Genes: fhuA (STACA0001_0381): ferrichrome transport ATP-binding protein FhuA; fhuB (STACA0001_0380): ferrichrome transport permease FhuB; fhuG (STACA0001_0379): ferrichrome transport permease FhuG.
- feoA-feoB. Site: ATTGATAATGATTATTAAT at -42 (score 6.4). Genes: feoA (STACA0001_0945): putative ferrous iron transport protein A; feoB (STACA0001_0946): ferrous iron transport protein B.
- SA1982-iucC-SA1980. Site: AATGATAATTATTATCAAT at -41 (score 6.6). Genes: SA1982 (STACA0001_1297): putative permease of the major facilitator superfamily; iucC (STACA0001_1298): putative aerobactin biosynthesis protein, IucA/IucC family; SA1980 (STACA0001_1299): putative amino acid racemase.
- SA0757. Site: ATTGATAATTGTTATCAAC at -42 (score 5.8). Genes: SA0757 (STACA0001_0225): putative NAD(P)H nitroreductase.
- yfmC-yfmD-yfmE. Site: AATGAGAATCGTTATCAAT at -60 (score 6.1). Genes: yfmC (STACA0001_1300): iron(III) dicitrate ABC transporter binding protein; yfmD (STACA0001_1301): iron(III) dicitrate ABC transporter permease component; yfmE (STACA0001_1302): iron(III) dicitrate ABC transporter permease component.
- trxB. Site: AATGATAATAATTATCACT at -62 (score 6.3). Genes: trxB (STACA0001_1105): ferredoxin--NADP reductase.
- tatA-tatC. Site: ATTGATAATCTTTATCAAT at -71 (score 6.3). Genes: tatA (STACA0001_1113): putative sec-independant protein translocase; tatC (STACA0001_1112): putative sec-independant protein translocase.

Biological process: Iron homeostasis
Effector: Iron ion, (Fe2+)
Regulator family: FUR
Regulator locus tag: STACA0001_1739
Regulog: Fur - Staphylococcaceae
